Reaction: L-dehydroascorbic acid (MNXM1108062) + all-trans-antheraxanthin (MNXM586) + H2O (WATER) = H(+) (MNXM1) + L-ascorbate (MNXM727871) + all-trans-violaxanthin (MNXM738452)
Mass and charge balanced.
Compounds:
- L-dehydroascorbic acid (MNXM1108062; chebi:27956), C6H6O6, charge 0, SMILES O=C1O[C@H]([C@@H](O)CO)C(=O)C1=O
- all-trans-antheraxanthin (MNXM586; chebi:27867), C40H56O3, charge 0, SMILES CC1=C(/C=C/C(C)=C/C=C/C(C)=C/C=C/C=C(C)/C=C/C=C(C)/C=C/[C@@]23O[C@]2(C)C[C@@H](O)CC3(C)C)C(C)(C)C[C@H](O)C1
- H2O (WATER; mnx:WATER), H2O, charge 0, SMILES [H]O[H]
- H(+) (MNXM1; mnx:PROTON), H, charge 1, SMILES [H+]
- L-ascorbate (MNXM727871; chebi:38290), C6H7O6, charge -1, SMILES O=C1O[C@H]([C@@H](O)CO)C([O-])=C1O
- all-trans-violaxanthin (MNXM738452; chebi:35288), C40H56O4, charge 0, SMILES CC(/C=C/C=C(C)/C=C/[C@@]12O[C@]1(C)C[C@@H](O)CC2(C)C)=C\C=C\C=C(C)\C=C\C=C(C)\C=C\[C@@]12O[C@]1(C)C[C@@H](O)CC2(C)C

The same reaction in each source database:
- BiGG: H2O H2O + Antheraxanthin + Dehydroascorbate = L-Ascorbate + Violaxanthin
- KEGG: Violaxanthin + Ascorbate <=> Antheraxanthin + Dehydroascorbate + H2O
- ModelSEED: L-Ascorbate + H+ + Violaxanthin = H2O + Dehydroascorbate + Antheraxanthin

Names: Violaxanthin:ascorbate oxidoreductase; violaxanthin:ascorbate oxidoreductase; R07178; VDE; violaxanthin de-epoxidase; RXN-7984.d; RXN-7984; reac_1000
EC numbers: 1.10.99.3 (Transferred entry: 1.23.5.1); 1.23.5.1 (violaxanthin de-epoxidase)
Source identifiers: BiGG VIOXANOR, KEGG R07178, ModelSEED rxn04962, ModelSEED rxn24548, ModelSEED rxn30937
MetaNetX MNXR151763
